# CD69 antigen
KEGG ortholog K06502
Symbol: CD69

## Functional classification
- KEGG Orthology (KO) > Brite Hierarchies > Protein families: signaling and cellular processes > CD molecules
- KEGG Orthology (KO) > Brite Hierarchies > Protein families: signaling and cellular processes > Lectins
- CD molecules > Proteins
- Lectins > C-Type lectins > NK cell receptors

## Genes in model organisms
- Homo sapiens (human): CD69
- Mus musculus (house mouse): Cd69
- Rattus norvegicus (rat): Cd69

## References
- Bezouska K et al. CD 69 antigen of human lymphocytes is a calcium-dependent carbohydrate-binding protein. Biochem Biophys Res Commun 208:68-74 (1995) PMID:7887967
